Organism: Escherichia coli str. K-12 substr. MG1655
Source: Abasy Atlas

Activated targets (11):
- lamB (b4036), LamB: strong evidence
- malZ (b0403), maltodextrin glucosidase: strong evidence
- malS (b3571), α-amylase: strong evidence
- malP (b3417), maltodextrin phosphorylase monomer: strong evidence
- malQ (b3416), amylomaltase/amylomaltase/amylomaltase: strong evidence
- malM (b4037), maltose regulon periplasmic protein: strong evidence
- malK (b4035), maltose ABC transporter - ATP binding subunit: strong evidence
- malH, ncRNA: strong evidence
- malF (b4033), maltose ABC transporter - membrane subunit: strong evidence
- malG (b4032), maltose ABC transporter - membrane subunit: strong evidence
- malE (b4034), maltose ABC transporter - periplasmic binding protein: strong evidence

Regulon: malT regulon
Regulator gene: b3418, DNA-binding transcriptional activator MalT
